Thiorphan
Homo sapiens, Comparative Toxicogenomics Database, MeSH D015244

Thiorphan results in decreased phosphorylation of protein:
- EIF4EBP1, MTOR, RPS6KB1 (PMID 31054283)
- AKT1 (PMID 16405511)

Thiorphan affects the phosphorylation of protein:
- MAPK1, MAPK3 (PMID 16405511)

Thiorphan results in increased phosphorylation of protein:
- MAPK1, MAPK3 (PMID 31054283)

Thiorphan affects the expression of protein:
- IGFBP5 (PMID 16405511)

Thiorphan results in decreased activity of protein:
- MME (PMID 16405511)

Interactions in context:
- [Lisinopril co-treated with Thiorphan] affects the metabolism of AGT protein (PMID 27649628)
- [[Lisinopril co-treated with Thiorphan] affects the metabolism of AGT protein] which results in decreased abundance of angiotensin I (1-7) (PMID 27649628)
- [Lisinopril co-treated with Thiorphan co-treated with N-benzyloxycarbonylprolylprolinal] affects the metabolism of AGT protein (PMID 27649628)
- [[Lisinopril co-treated with Thiorphan co-treated with N-benzyloxycarbonylprolylprolinal] affects the metabolism of AGT protein] which results in decreased abundance of angiotensin I (1-7) (PMID 27649628)
- [Thiorphan results in decreased activity of MME protein] which affects the activity of AKT1 protein (PMID 16405511)

Effects on cell and tissue processes:
- SCH772984 inhibits the reaction [Thiorphan results in decreased cell population proliferation], in Colon, Cell Line, Tumor (PMID 31054283)
- sialorphin inhibits the reaction [Thiorphan results in decreased cell population proliferation], in Colon, Cell Line, Tumor (PMID 31054283)
- Thiorphan promotes the reaction [Melphalan results in decreased cell population proliferation], in Colon, Cell Line, Tumor (PMID 31054283)
- Thiorphan promotes the reaction [NPPA protein results in decreased cell population proliferation], in Colon, Cell Line, Tumor (PMID 31054283)
- Thiorphan results in decreased cell population proliferation, in Colon, Cell Line, Tumor (PMID 31054283)
- Thiorphan results in decreased cellular metabolic process, in Colon, Cell Line, Tumor (PMID 31054283)
- [Thiorphan results in increased negative regulation of mitotic cell cycle] which results in increased G0 to G1 transition, in Colon, Cell Line, Tumor (PMID 31054283)
- [Thiorphan results in increased negative regulation of mitotic cell cycle] which results in decreased mitotic S phase, in Colon, Cell Line, Tumor (PMID 31054283)
- Thiorphan results in increased negative regulation of mitotic cell cycle, in Colon, Cell Line, Tumor (PMID 31054283)
